2-aminoacetamide (cpd27120) in ModelSEED biochemistry

formula C2H7N2O, charge 1, mass 74.0; SMILES NC(=O)C[NH3+]; InChIKey BEBCJVAWIBVWNZ-UHFFFAOYSA-O

Synonyms: glycinamide; glycine amide

MetaCyc GLYCINAMIDE

Formed in:
- H2O + Prot-Glycinamides <=> 2-aminoacetamide + Peptides (rxn20514, EC 3.4.19.2)
- H2O + Prot-Glycinamides <=> 2-aminoacetamide + C-terminal-Amino-Acids (rxn44225, EC 3.4.19.2)